Reaction: cardiolipin tetrahexadec-9-enoyl (MNXM164664) + glycerol (MNXM89612) = 2 Phosphatidylglycerol dihexadec-9-enoyl (MNXM739993)
Not balanced or not checked.
Compounds:
- cardiolipin tetrahexadec-9-enoyl (MNXM164664; seedM:cpd15429)
- glycerol (MNXM89612; chebi:17754), C3H8O3, charge 0, SMILES OCC(O)CO
- Phosphatidylglycerol dihexadec-9-enoyl (MNXM739993; seedM:cpd15539)

The same reaction in each source database:
- ModelSEED: 2 Phosphatidylglycerol dihexadec-9-enoyl = Glycerol + cardiolipin tetrahexadec-9-enoyl

Names: cardiolipin synthase (periplasmic, n-C16:1); CLPNS161pp; cardiolipin synthase (n-C16:1)

Source identifiers: ModelSEED rxn08230
MetaNetX MNXR135753
